EC 1.17.99.1: 4-methylphenol dehydrogenase (hydroxylating) (BRENDA)
Reaction: 4-Methylphenol + 2 acceptor + H2O = 4-hydroxybenzaldehyde + 2 reduced acceptor
Class: Oxidoreductases > Acting on CH or CH2 groups > With unknown physiological acceptors
Synonyms: More, p-cresol methylhydroxylase, p-cresol methylhydroxylase A, p-cresol methylhydroxylase B, p-cresol methylhydroxylases, p-cresol-(acceptor) oxidoreductase (hydroxylating), p-cresolmethylhydroxylase, pchF, PCMH